2-Oxophytanate
KEGG compound C02117
Also called: 2-Oxophytanic acid

Properties:
Formula: C20H38O3
Exact mass: 326.2821
Mol weight: 326.51

Reactions:
L-2-Hydroxyphytanate + Oxygen <=> 2-Oxophytanate + Hydrogen peroxide (R07151, EC 1.1.3.27)

Classification:
Lipids > PR  Prenol lipids > PR01 Isoprenoids > PR0104 C20 isoprenoids (diterpenes) > PR010401 Acyclic diterpenoids

Cross-references:
CAS: 22008-47-5
PubChem: 5197
ChEBI: 18168
LIPIDMAPS: LMPR0104010016
NIKKAJI: J2.735.521H
